Resveratrol (part 1 of 12)
Rattus norvegicus, Comparative Toxicogenomics Database, MeSH D000077185

Resveratrol results in decreased expression of mRNA:
- Abi1, Acot2, Aff4, Ahctf1, Appbp2, Arid1b, Ash1l, Ate1, Atrx, Bcor, Brcc3, Cacybp, Casp8ap2, Cbx1, Cdc73, Cdkn1b, Cfh, Cnot7, Cpsf6, Crebzf, Crem, Crot, Cyp1a2, Dbr1, Ddx21, Ddx52, Dhx9, Egf, Eif2ak2, Ep300, Fbxo11, Fbxo3, Fdx1, Fmr1, Fyttd1, Gabpa, Gatm, Ggnbp2, Ghr, Gtf3c3, H3f3b, Hdac2, Hells, Hipk1, Hivep1, Hnrnpa2b1, Hnrnph2, Hnrnpll, Id4, Jun, Kdm6a, Klhl7, Mdfic, Med13, Mga, Mrps18c, Myc, Npas2, Nrip1, Nudt12, Nup153, Pbrm1, Pdcd4, Pgrmc1, Pigz, Pnn, Pnrc1, Ppp1cb, Prpf4b, Psip1, Psmc6, Qki, Ranbp2, Rb1cc1, Rbm39, Rbm5, Rbms1, Rdh10, Rgn, Rnpc3, Senp7, Slbp, Smad5, Smc2, Snrnp48, Sod1, Sox17, Sp1, Srp54a, Srrm2, Srsf11, Srsf5, Syap1, Taf1, Tbl1xr1, Tdp2, Tent2, Tlk1, Tp53bp2, Tpr, Tra2a, Tshz1, Tspyl1, Tut4, Ube3a, Wasl, Wwc1, Yars2, Zfp148, Zfp207, Zhx2, Zkscan3 (PMID 25905778)
- Apex1, Atm, Bard1, Bax, Blm, Brca1, Brca2, Cdc25a, Cdc25c, Chek1, Csnk2a2, Dclre1a, Ddb2, Ercc1, Exo1, Fanca, Fancc, Fancd2, Fen1, Gadd45g, Hus1, Lig1, Mbd4, Mgmt, Mif, Mlh1, Mlh3, Mpg, Mre11, Nthl1, Ogg1, Parp1, Parp2, Pms1, Polh, Poli, Ppm1d, Ppp1r15a, Prkdc, Pttg1, Rad17, Rad18, Rad50, Rad51, Rad51c, Rad52, Rev1, Rnf8, Rpa1, Sirt1, Smc1a, Smc3, Tp53, Tp53bp1, Ung, Wrnip1, Xpc, Xrcc1, Xrcc6 (PMID 33775663)
- Mir10b, Mir125a, Mir136, Mir137, Mir142, Mir15a, Mir181c, Mir183, Mir186, Mir193a, Mir200b, Mir202, Mir203, Mir204, Mir208a, Mir20b, Mir214, Mir22, Mir28, Mir29c, Mir323, Mir326, Mir337, Mir339, Mir34c, Mir350, Mir352, Mir369, Mir374b, Mir375, Mir376b, Mir378, Mir421, Mir434, Mir466d, Mir487b, Mir532, Mir542, Mir582, Mir708, Mirlet7c-1 (PMID 22050707)
- Apoe, Col1a1, Col1a2, Col3a1, Col6a3, Cxcl2, Dusp1, Ero1a, Fn1, Hspb1, Ifitm3, Igf1, Igfbp5, Il1b, Il1rn, Lyz2, Mmp9, Pf4, Reg3a, S100a1, S100a8, S100a9, Sparc, Tf, Thbs1 (PMID 19228061)
- Acta2, Myh11, Myocd, Smtn, Srf, Tagln (PMID 20797428)
- Foxe1, Nkx2-1, Pax8, Tg, Tpo, Tshr (PMID 28668442)
- Cyba, Cybb, Ncf1, Nox1, Nox4 (PMID 20081535)
- Cdk2, Myl2, Myog (PMID 17588540)
- Mir24-1, Mir27b, Mir760 (PMID 21203465)
- ABCB1, Abcc2 (PMID 26394120)
- Bcl2, Birc5 (PMID 24092990)
- Cbs, Mpst (PMID 35577173)
- Cxcl1, Hmox1 (PMID 20036306)
- Cyp11a1, Hsd3b1 (PMID 24524197)
- Esr1, Pgr (PMID 11218048)
- Lpl, Pparg (PMID 23848300)
- Nos2, Ptgs2 (PMID 14982945)
- Nppa, Nppb (PMID 17499237)
- AGTR1 (PMID 18420994)
- Cat (PMID 24740756)
- Ccl2 (PMID 20050970)
- Cd36 (PMID 24012391)
- Cdk5r1 (PMID 21736731)
- Cel (PMID 16099206)
- Cyp17a1 (PMID 22719052)
- Ddit3 (PMID 31433112)
- Eef2 (PMID 25394677)
- Fasn (PMID 16626303)
- Gck (PMID 19740748)
- Gh1 (PMID 23292070)
- Hmgcr (PMID 21907337)
- Icam1 (PMID 15637762)
- Il6 (PMID 23428596)
- Lipe (PMID 21569266)
- Pecam1 (PMID 22552115)
- Slc9a1 (PMID 18951995)
- Srebf1 (PMID 23209300)
- Tgfb1 (PMID 38555046)
- Tlr4 (PMID 22246136)
- Tnf (PMID 18940189)

Resveratrol results in increased expression of mRNA:
- Acer2, Acmsd, Acsm2, Acta1, Adcy4, Adgre5, Akr1b1, Alkbh2, Alox5ap, Anapc1, Anxa3, Arhgap9, Asns, Blvra, C1qa, C1qb, C1qc, Capg, Ccl21, Cebpd, Cfd, Chodl, Ckap4, Coro1a, Cotl1, Creld2, Cyba, Cyp8b1, Ddit3, Dmbt1, Dnase2, Dpp7, Eef2k, Epb41l3, Fabp3, Fcna, Fes, Fgr, Gas6, Gja4, Gmppb, Gngt2, Gpx2, Hck, Hopx, Hspb1, Idh2, Ifitm1, Il18bp, Il1rn, Isg20, Isyna1, Jade1, Klf13, Krt19, Laptm5, Lcn2, Lgals3, Lin7a, Lpin2, Lst1, Med29, Metrnl, Mvp, Myl1, Myl11, Nfkbiz, Nnmt, Nr0b2, Nupr1, Pcsk5, Pfkfb1, Pkm, Plek, Plscr1, Pola2, Polr2i, Por, Psmb10, Pycard, Rac2, Rasgrp2, Rassf4, Rgs4, RT1-DMa, RT1-DMb, S100a4, S100a9, Sec11c, Serpinb1a, Sil1, Sla, Slc15a3, Slc1a2, Slc25a10, Slc25a4, Slc7a7, St3gal3, Stom, Syne4, Tes, Thrsp, Timp1, Tlr2, Tnfaip8l2, Tnnt3, Tpm2, Twf2, Upp1, Usp2, Zfp354a (PMID 25905778)
- Akap9, Ca4, Ccnt2, Cobl, Eif3l, Enpp4, Epor, Gstm1, Hsd17b2, Lamb3, Lbp, Mapk9, Mep1a, Mgst3, Nat1, Nedd4l, Ptprr, Rsbn1, Slc16a1, Smad4, Tob2, Top2a (PMID 19228061)
- Mir101a, Mir10a, Mir181c, Mir21, Mir214, Mir25, Mir29c, Mir31, Mir324, Mir339, Mir351, Mir450a1, Mir539, Mir667, MIR687 (PMID 21203465)
- Axin2, Ctnnb1, Igf1, Igf1r, Lrp5, Wnt1 (PMID 23848300)
- Cdkn1a, Fas, Gadd45a, Gadd45b (PMID 20797428)
- Ndufa1, Ndufa13, Ndufa2, Sod2 (PMID 23891692)
- Cat, Gsta1, Nqo1 (PMID 16169743)
- Cd36, Cox4i1, Cs (PMID 21715682)
- Cpt1a, Pck1, Pdk4 (PMID 23209300)
- Cyp19a1, Lhcgr, Star (PMID 22357324)
- Foxo3, Irs1, Mtor (PMID 26071184)
- Mir93, Ogg1, Sod3 (PMID 24894866)
- Nrf1, Ppargc1a, Tfam (PMID 20429690)
- Bglap, Runx2 (PMID 16813520)
- Mir20b, Mirlet7e (PMID 22050707)
- Smad3, Smad7 (PMID 38555046)
- Brca1 (PMID 24136580)
- Cd86 (PMID 15827377)
- Cth (PMID 35577173)
- Cyp11a1 (PMID 26348076)
- Egr1 (PMID 16280599)
- Gclc (PMID 15882976)
- Hmox1 (PMID 15345140)
- Igfbp1 (PMID 16236254)
- Irs2 (PMID 25238689)
- Kl (PMID 24911970)
- Lipe (PMID 24012391)
- Mir122 (PMID 24165878)
- Nfe2l2 (PMID 18616940)
- Nos3 (PMID 16775512)
- Sirt1 (PMID 17583434)
- Slc15a1 (PMID 26394120)
- Sumo1 (PMID 33775663)
- Thy1 (PMID 23075401)
- Vegfa (PMID 17188708)

Resveratrol results in decreased expression of protein:
- Aif1, Calca, Fos, Gfap (PMID 27093858)
- Ccl2, Ccl3, Selp, Vcam1 (PMID 20709957)
- Ccna2, Ccnd1, Ccne1, Cdk2 (PMID 20972827)
- Cxcl1, Cxcl2, Icam1, Il6 (PMID 18277952)
- Slc5a5, Tg, Tpo, Tshr (PMID 28668442)
- Bax, Casp3, Il10 (PMID 21111721)
- CXCL8, Mmp2, Mmp9 (PMID 25462211)
- Hspa5, Myc, Pdk1 (PMID 24395567)
- ABCB1, Abcc2 (PMID 26394120)
- Ace, Sell (PMID 21962734)
- Acta2, Tgfb1 (PMID 38555046)
- Becn1, Lamp1 (PMID 26167810)
- Ccnd3, Esr2 (PMID 22104698)
- Cd14, Irak1 (PMID 20035708)
- Foxo3, Tp53 (PMID 23792339)
- Hif1a, Vegfa (PMID 22050707)
- Sirt1, Txnip (PMID 20195491)
- AGTR1 (PMID 18420994)
- Cav1 (PMID 18266981)
- Ccl1 (PMID 22507635)
- Cdk5r1 (PMID 21736731)
- Crp (PMID 24012391)
- Cycs (PMID 25544172)
- Ddit3 (PMID 31433112)
- Ep300 (PMID 23297412)
- Esr1 (PMID 11218048)
- Gck (PMID 19740748)
- Il1b (PMID 20036306)
- Lcn2 (PMID 25895148)
- Lhb (PMID 24472608)
- Mpo (PMID 16488442)
- Nfe2l2 (PMID 22610192)
- Nos2 (PMID 14990356)
- Nppb (PMID 24535859)
- Pou1f1 (PMID 23292070)
- Prkcq (PMID 17112897)
- Prl (PMID 24669252)
- Ptgs1 (PMID 19693696)
- Ptgs2 (PMID 18940189)
- Rela (PMID 21439372)
- Slc8a1 (PMID 25425099)
- Slc9a1 (PMID 18951995)
- Sod2 (PMID 21666113)
- Spp1 (PMID 24145091)
- Tlr4 (PMID 22246136)
- Tnf (PMID 16971220)
- Vim (PMID 23075401)

Resveratrol results in increased expression of protein:
- Cyp19a1, Lhcgr, Star (PMID 22357324)
- Eno2, Map2, Nes (PMID 24464877)
- Nqo1, Ogg1, Sod3 (PMID 24894866)
- Pgr, Ptgs2, Xiap (PMID 21248286)
- Ahrr, Brca1 (PMID 24136580)
- Atp2a2, Ryr2 (PMID 25425099)
- Bglap, Cox4i1 (PMID 21715682)
- Cat, Il10 (PMID 23371441)
- Cav3, Slc2a4 (PMID 18266981)
- Foxo1, Foxo3 (PMID 18077353)
- Glul, S100b (PMID 16904623)
- Lipe, Pnpla2 (PMID 23824959)
- Nos1, Nos3 (PMID 14990356)
- Nrf1, Ppargc1a (PMID 20438809)
- Pink1, Prkn (PMID 32619457)
- Txn1, Vegfa (PMID 16198371)
- Ucp1, Ucp3 (PMID 23790948)
- Adipoq (PMID 19356108)
- Bad (PMID 23262250)
- Bax (PMID 23747682)
- Bcl2 (PMID 20861279)
- Becn1 (PMID 24534837)
- Cd86 (PMID 15827377)
- Chat (PMID 23075401)
- F8 (PMID 16775512)
- Foxo4 (PMID 24040416)
- Gch1 (PMID 17666920)
- Gpt (PMID 15748624)
- Hmox1 (PMID 15882976)
- Ins1 (PMID 17346750)
- Irs1 (PMID 26071184)
- Itgam (PMID 25727173)
- Kl (PMID 24911970)
- Ndufa13 (PMID 23891692)
- Nfe2l2 (PMID 20501860)
- Sirt1 (PMID 17583434)
- Slc15a1 (PMID 26394120)
- Smad7 (PMID 38555046)
- Sod2 (PMID 23786522)
- Tnf (PMID 26878793)
- Tp53 (PMID 20797428)
- Tshb (PMID 28668442)
- Txnip (PMID 20195491)

Resveratrol affects the expression of mRNA:
- Actb, Brca2, Cat, Cct4, Ces1c, Clgn, Cryz, Cyp1a1, CYP2C29, Cyp2d1, Cyp2e1, CYP4A12A, Gapdh, Hmox1, Map2k3, Mapk14, Por, Ppara, Rad23b, Sod2, Tst, Ubb, Ugt1a1, Ugt2b15, Ywhaz (PMID 15748624)
- Dnmt3b, Mir10a, Mir10b, Mir204, Mir489 (PMID 24447120)
- Casp12, Casp3 (PMID 17959022)
- Ccn2, Nppa (PMID 17875610)
- Mir20b, Mir21 (PMID 22050707)
- Egr1 (PMID 21736731)

Resveratrol results in increased activity of protein:
- Cat, Gsr, Nqo1 (PMID 16169743)
- Casp3, Casp8 (PMID 24534837)
- Cpt1a, Ppargc1a (PMID 23274094)
- Casp7 (PMID 24894866)
- Glo1 (PMID 21439372)
- Glul (PMID 17554623)
- Nos2 (PMID 17666920)
- Pdk4 (PMID 23824959)
- Ptpn11 (PMID 15849355)
- Sirt1 (PMID 18077353)
- Sod1 (PMID 25905778)
- Sod2 (PMID 19303434)
- Trpc6 (PMID 23435869)

Resveratrol results in decreased activity of protein:
- Casp3, Casp9 (PMID 20861279)
- Cat (PMID 18754105)
- Cdk5 (PMID 21736731)
- G6pd (PMID 24012391)
- Gck (PMID 19740748)
- Hsd11b1 (PMID 23814014)
- Lpl (PMID 21569266)
- Maob (PMID 23174668)
- Mmp9 (PMID 21962734)
- Mpo (PMID 15637762)
- Ptgs1 (PMID 10791687)
- Ptgs2 (PMID 19812893)
- Rela (PMID 22246136)
- Sp1 (PMID 18420994)

Resveratrol results in increased phosphorylation of protein:
- Akt1, Nos3 (PMID 17188708)
- Bad, Bcl2 (PMID 15345477)
- Mapk1, Mapk3 (PMID 20486211)
- Acaca (PMID 19071085)
- Eef2 (PMID 18562309)
- Insr (PMID 18426865)
- Nfkbia (PMID 15965080)
- Pln (PMID 25425099)
- Tp53 (PMID 17984113)

Resveratrol results in decreased phosphorylation of protein:
- Akt1, Akt1s1, Eif4b (PMID 24304514)
- Eif4ebp1, Rps6 (PMID 20332614)
- Mapk1, Mapk3 (PMID 16626303)
- Gsk3b (PMID 24675465)
- Mtor (PMID 24534837)
- Rela (PMID 25108154)
- Rps6kb1 (PMID 18562309)
- Smad3 (PMID 38555046)

Resveratrol results in decreased expression of:
- Il6, Nfkbia, Ptgs2, Rela, Tnf (PMID 20211601)
- Bax, Casp3 (PMID 23353162)
- Bcl2 (PMID 24534837)
- Edn1 (PMID 16535856)
- Mpo (PMID 23612842)
- Nos2 (PMID 20828608)
- Slc5a5 (PMID 28668442)

Resveratrol results in decreased expression of protein modified form:
- Grin1, Mapk1, Mapk3, Mapk8, Mapk9, Prkcg (PMID 27093858)
- Casp3, Casp8, Casp9 (PMID 24040416)
- Foxo1 (PMID 23479127)
- Rb1 (PMID 22104698)
- Rps6kb1 (PMID 25394677)

Resveratrol results in increased expression of:
- mt-Co2, Ppard, Ppargc1a, Sirt1, Tfam (PMID 23790948)
- Cat, Il10 (PMID 23612842)
- Bcl2 (PMID 15345477)

Resveratrol affects the localization of protein:
- Bcl2l1, Ptgs2 (PMID 17984113)
- Ctnnb1 (PMID 17188708)
- Nfe2l2 (PMID 20486211)
- Rela (PMID 24740756)
- Slc2a4 (PMID 18266981)

Resveratrol results in decreased secretion of protein:
- Nppa, Nppb (PMID 17499237)
- Ccl2 (PMID 20050970)
- Gh1 (PMID 23292070)
- Ins1 (PMID 17578889)

Resveratrol affects the expression of protein:
- Pck1, Slc2a4 (PMID 17346750)
- Slc22a6, Slc22a8 (PMID 24958931)
- Ikbkb (PMID 17112897)

Resveratrol results in decreased acetylation of protein:
- Foxo1 (PMID 19740748)
- Ppargc1a (PMID 17581637)
- Smad3 (PMID 20651248)
- Stk11 (PMID 25849131)

Resveratrol binds to protein:
- Abcc8 (PMID 17138562)
- Esr1 (PMID 27420082)
- Esr2 (PMID 11014220)

Resveratrol results in increased secretion of protein:
- Adipoq (PMID 23824959)
- Ins1 (PMID 19059388)
- S100b (PMID 17554623)

Resveratrol results in increased expression of protein modified form:
- Rela, Tp53 (PMID 20972827)
- Stk11 (PMID 19289642)

Resveratrol affects the activity of protein:
- Ahr (PMID 11597580)
- Nos2 (PMID 17923197)

Resveratrol results in decreased susceptibility to protein:
- App (PMID 15134381)
- Tgfb1 (PMID 20651248)

Resveratrol results in increased cleavage of protein:
- Casp3, Parp1 (PMID 24304514)

Resveratrol results in increased expression of protein alternative form:
- Cat, Sod2 (PMID 17401679)

Resveratrol affects the phosphorylation of protein:
- Cckbr, Cdk1 (PMID 15134381)

Resveratrol results in decreased abundance of protein:
- Alb (PMID 20332614)

Resveratrol affects the expression of:
- Bdnf (PMID 23850968)

Resveratrol analog binds to protein:
- Esr1 (PMID 27420082)

Resveratrol results in increased lipidation of protein:
- Map1lc3b (PMID 32619457)

Resveratrol results in decreased cleavage of protein:
- Parp1 (PMID 24675465)

Resveratrol results in increased oxidation of protein:
- Prkar1a (PMID 31116951)

Resveratrol results in increased localization of protein:
- Slc2a4 (PMID 18426865)

Interactions in context:
- [Probenecid results in decreased activity of ABCC2 protein] which results in decreased secretion of Resveratrol metabolite (PMID 20089784)
- Resveratrol inhibits the reaction [1-Naphthylisothiocyanate results in decreased expression of ABCC2 mRNA] (PMID 25418378)
- Resveratrol inhibits the reaction [1-Naphthylisothiocyanate results in decreased expression of ABCC2 protein] (PMID 25418378)
- [verlukast results in decreased activity of ABCC2 protein] which results in decreased secretion of Resveratrol metabolite (PMID 20089784)
- [Resveratrol co-treated with Streptozocin] results in increased expression of ABCC3 mRNA (PMID 25905778)
- Resveratrol inhibits the reaction [1-Naphthylisothiocyanate results in increased expression of ABCC3 mRNA] (PMID 25418378)
- Resveratrol inhibits the reaction [1-Naphthylisothiocyanate results in increased expression of ABCC3 protein] (PMID 25418378)
- ABCC8 protein results in increased susceptibility to Resveratrol (PMID 19095654)
- Resveratrol inhibits the reaction [Glyburide binds to ABCC8 protein] (PMID 17138562)
- Resveratrol inhibits the reaction [Dietary Fats results in decreased expression of ACADL mRNA] (PMID 36989710)
- Resveratrol inhibits the reaction [Colchicine results in decreased activity of ACE protein] (PMID 17135773)
- Resveratrol inhibits the reaction [Streptozocin results in increased expression of ACE mRNA] (PMID 22191573)
- [Resveratrol co-treated with Streptozocin] results in increased expression of ACER2 mRNA (PMID 25905778)
- Resveratrol inhibits the reaction [Diazinon results in decreased activity of ACHE protein] (PMID 35403302)
- Resveratrol inhibits the reaction [Ethanol results in increased activity of ACHE protein] (PMID 23422878)
- [Dietary Fats co-treated with Resveratrol] affects the expression of ACLY mRNA (PMID 26055348)
- Resveratrol inhibits the reaction [Dietary Fats results in increased expression of ACLY protein] (PMID 26055348)
- [Resveratrol co-treated with Streptozocin] results in decreased expression of ACOT2 mRNA (PMID 25905778)
- Resveratrol inhibits the reaction [diethyl maleate inhibits the reaction [PPARA protein binds to ACOX1 promoter]] (PMID 17134953)
- Resveratrol promotes the reaction [diethyl maleate inhibits the reaction [PPARA protein binds to ACOX1 promoter]] (PMID 17134953)
- Resveratrol inhibits the reaction [Carbon Tetrachloride affects the expression of ACTA2 mRNA] (PMID 23262250)
- Resveratrol inhibits the reaction [Carbon Tetrachloride affects the expression of ACTA2 protein] (PMID 23262250)
- Resveratrol inhibits the reaction [Dimethylnitrosamine results in increased expression of ACTA2 protein] (PMID 25064540)
- Resveratrol inhibits the reaction [bisphenol A results in decreased expression of ADIPOQ protein] (PMID 37570835)
- Resveratrol inhibits the reaction [Fructose results in decreased expression of ADIPOQ mRNA] (PMID 26973390)
- Resveratrol inhibits the reaction [Fructose results in decreased expression of ADIPOQ protein] (PMID 25108154)
- Resveratrol inhibits the reaction [Palmitic Acid results in decreased expression of ADIPOQ mRNA] (PMID 25108154)
- Resveratrol inhibits the reaction [[Streptozocin co-treated with Niacinamide] results in decreased expression of ADIPOQ protein] (PMID 21439372)
- FOXO1 protein promotes the reaction [Resveratrol inhibits the reaction [Glucose results in decreased expression of ADIPOR1 mRNA]] (PMID 24413998)
- FOXO1 protein promotes the reaction [Resveratrol inhibits the reaction [Glucose results in decreased expression of ADIPOR1 protein]] (PMID 24413998)
- Resveratrol inhibits the reaction [Glucose results in decreased expression of ADIPOR1 mRNA] (PMID 24413998)
- Resveratrol inhibits the reaction [Glucose results in decreased expression of ADIPOR1 protein] (PMID 24413998)
- Resveratrol inhibits the reaction [Streptozocin results in decreased expression of ADIPOR1 protein] (PMID 24413998)
- [8-cyclopentyl-1,3-dimethylxanthine results in decreased activity of ADORA1 protein] inhibits the reaction [Resveratrol results in increased phosphorylation of BAD protein] (PMID 15345477)
- [8-cyclopentyl-1,3-dimethylxanthine results in decreased activity of ADORA1 protein] which results in decreased susceptibility to Resveratrol (PMID 15345477)
- [MRS 1191 results in decreased activity of ADORA3 protein] inhibits the reaction [Resveratrol results in increased phosphorylation of BAD protein] (PMID 15345477)
- [MRS 1191 results in decreased activity of ADORA3 protein] inhibits the reaction [Resveratrol results in increased phosphorylation of BCL2 protein] (PMID 15345477)
- [MRS 1191 results in decreased activity of ADORA3 protein] which results in decreased susceptibility to Resveratrol (PMID 15345477)
- Resveratrol inhibits the reaction [AGT protein modified form results in increased expression of RCAN1 mRNA] (PMID 25394677)
- Resveratrol inhibits the reaction [AGT protein modified form results in increased expression of RPS6KB1 protein modified form] (PMID 25394677)
- Resveratrol inhibits the reaction [AGT protein modified form results in increased phosphorylation of MAPK1 protein] (PMID 12237323, 23554738)
- Resveratrol inhibits the reaction [AGT protein modified form results in increased phosphorylation of MAPK3 protein] (PMID 12237323, 23554738)
- Resveratrol inhibits the reaction [AGT protein modified form results in increased phosphorylation of RPS6KB1 protein] (PMID 12237323)
- Resveratrol inhibits the reaction [AGT protein promotes the reaction [SIRT1 protein binds to FOXO1 protein]] (PMID 26955731)
- Resveratrol inhibits the reaction [AGT protein results in decreased expression of SOD2 protein] (PMID 26955731)
- Resveratrol inhibits the reaction [AGT protein results in increased abundance of Reactive Oxygen Species] (PMID 15878161)
- Resveratrol inhibits the reaction [AGT protein results in increased acetylation of FOXO1 protein] (PMID 26955731)
- Resveratrol inhibits the reaction [AGT protein results in increased expression of EDN1 mRNA] (PMID 15878161)
- Resveratrol inhibits the reaction [AGT protein results in increased expression of NPPA mRNA] (PMID 18543488, 26955731)
- Resveratrol inhibits the reaction [AGT protein results in increased expression of NPPA protein] (PMID 18543488)
- Resveratrol inhibits the reaction [AGT protein results in increased expression of NPPB mRNA] (PMID 18543488)
- Resveratrol inhibits the reaction [AGT protein results in increased expression of NPPB protein] (PMID 18543488)
- Resveratrol inhibits the reaction [AGT protein results in increased phosphorylation of AKT1 protein] (PMID 15849355)
- Resveratrol inhibits the reaction [AGT protein results in increased phosphorylation of and results in increased localization of GAB1 protein] (PMID 15849355)
- [Niacinamide results in decreased activity of SIRT1 protein] inhibits the reaction [Resveratrol results in decreased expression of AGTR1 mRNA] (PMID 18420994)
- [Resveratrol binds to and results in decreased activity of AHR protein] which results in decreased susceptibility to Sunitinib (PMID 24247421)
- Resveratrol inhibits the reaction [3,4,3',4'-tetrachlorobiphenyl promotes the reaction [[AHR protein binds to ARNT protein] which binds to RAF1 promoter]] (PMID 18708364)
- Resveratrol inhibits the reaction [bisphenol A results in increased expression of AHR protein] (PMID 31489946)
- [Resveratrol co-treated with Tetrachlorodibenzodioxin] results in increased expression of AHRR protein (PMID 29935225)
- Resveratrol inhibits the reaction [1-Methyl-4-phenylpyridinium affects the localization of AIFM1 protein] (PMID 19466539)
- [Resveratrol co-treated with Streptozocin] results in decreased expression of AKR1C3 mRNA (PMID 25905778)
- 2-(4-morpholinyl)-8-phenyl-4H-1-benzopyran-4-one inhibits the reaction [Resveratrol inhibits the reaction [Glucose results in decreased phosphorylation of AKT1 protein]] (PMID 25471227)
- 2-(4-morpholinyl)-8-phenyl-4H-1-benzopyran-4-one inhibits the reaction [Resveratrol results in increased phosphorylation of AKT1 protein] (PMID 17346750)
- 6-chloro-2,3,4,9-tetrahydro-1H-carbazole-1-carboxamide inhibits the reaction [Resveratrol inhibits the reaction [Cadmium Chloride results in decreased phosphorylation of AKT1 protein]] (PMID 31433112)
- 6-chloro-2,3,4,9-tetrahydro-1H-carbazole-1-carboxamide inhibits the reaction [Resveratrol results in increased phosphorylation of AKT1 protein] (PMID 31433112)
- [Resveratrol co-treated with Pravastatin] results in increased phosphorylation of AKT1 protein (PMID 17188708)
- [Resveratrol co-treated with Streptozocin] results in decreased phosphorylation of AKT1 protein (PMID 26071184)
- Resveratrol inhibits the reaction [Cadmium Chloride results in decreased phosphorylation of AKT1 protein] (PMID 31433112)
- Resveratrol inhibits the reaction [EGF protein results in increased phosphorylation of AKT1 protein] (PMID 15849355, 16626303)
- Resveratrol inhibits the reaction [Glucose results in decreased phosphorylation of AKT1 protein] (PMID 25471227)
- Resveratrol inhibits the reaction [Glucose results in increased phosphorylation of AKT1 protein] (PMID 24971582)
- Resveratrol inhibits the reaction [IGF1 protein results in increased phosphorylation of AKT1 protein] (PMID 16626303)
- Resveratrol inhibits the reaction [[IL1B protein co-treated with IFNG protein] results in increased phosphorylation of AKT1 protein] (PMID 26283207)
- Resveratrol inhibits the reaction [INS1 protein results in increased phosphorylation of AKT1 protein] (PMID 16626303, 17550345)
- Resveratrol inhibits the reaction [Sirolimus results in increased phosphorylation of AKT1 protein] (PMID 24304514)
- Resveratrol inhibits the reaction [Streptozocin results in decreased expression of AKT1 mRNA] (PMID 26071184)
- Resveratrol results in decreased phosphorylation of and results in decreased activity of AKT1 protein (PMID 16626303)
- Resveratrol results in increased phosphorylation of and results in increased activity of AKT1 protein (PMID 15882976, 16860989)
- Wortmannin inhibits the reaction [Resveratrol results in increased phosphorylation of AKT1 protein] (PMID 17346750)
- [Resveratrol co-treated with Sirolimus] results in decreased phosphorylation of AKT1S1 protein (PMID 24304514)
- Resveratrol inhibits the reaction [Tetrachlorodibenzodioxin results in decreased activity of ALPL protein] (PMID 11018766)
- Resveratrol inhibits the reaction [Tetrachlorodibenzodioxin results in decreased expression of ALPL mRNA] (PMID 11018766)
- Resveratrol inhibits the reaction [Dihydrotestosterone results in increased secretion of AMH protein] (PMID 25667201)
- Resveratrol inhibits the reaction [bisphenol A results in increased expression of AMY1 protein] (PMID 37570835)
- [Resveratrol co-treated with Streptozocin] results in decreased expression of ANGPTL4 mRNA (PMID 25905778)
- [Resveratrol co-treated with Streptozocin] results in increased expression of ANXA3 mRNA (PMID 25905778)
- Resveratrol inhibits the reaction [Estradiol results in decreased expression of AOX1] (PMID 24894866)
- Resveratrol inhibits the reaction [Estradiol results in decreased expression of AOX1 mRNA] (PMID 24894866)
- [Resveratrol co-treated with Streptozocin] results in decreased expression of APOA4 mRNA (PMID 25905778)
- Resveratrol inhibits the reaction [APP protein modified form results in decreased abundance of Ascorbic Acid] (PMID 25654502)
- Resveratrol inhibits the reaction [APP protein modified form results in decreased abundance of Glutathione] (PMID 25654502)
- Resveratrol inhibits the reaction [APP protein modified form results in decreased abundance of Tocopherols] (PMID 25654502)
- Resveratrol inhibits the reaction [APP protein modified form results in decreased activity of CAT protein] (PMID 25654502)
- Resveratrol inhibits the reaction [APP protein modified form results in decreased activity of GSR protein] (PMID 25654502)
- Resveratrol inhibits the reaction [APP protein modified form results in decreased expression of ARC protein] (PMID 25654502)
- Resveratrol inhibits the reaction [APP protein modified form results in decreased expression of DLG4 protein] (PMID 25654502)
- Resveratrol inhibits the reaction [APP protein modified form results in decreased expression of GSK3B protein modified form] (PMID 25654502)
- Resveratrol inhibits the reaction [APP protein modified form results in decreased expression of IDE protein] (PMID 25654502)
- Resveratrol inhibits the reaction [APP protein modified form results in increased abundance of Lipid Peroxides] (PMID 25654502)
- Resveratrol inhibits the reaction [APP protein modified form results in increased expression of MAPT protein] (PMID 25654502)
- Resveratrol inhibits the reaction [APP protein modified form results in increased expression of MAPT protein modified form] (PMID 25654502)
- Resveratrol inhibits the reaction [APP protein results in increased acetylation of RELA protein] (PMID 16183991)
- Resveratrol inhibits the reaction [APP protein results in increased expression of and results in increased activity of NOS2 protein] (PMID 16685418)
- Resveratrol inhibits the reaction [APP protein results in increased expression of PTGS2 protein] (PMID 16685418)
- Resveratrol inhibits the reaction [APP protein results in increased secretion of Dinoprostone] (PMID 16685418)
- Resveratrol promotes the reaction [Catechin results in decreased susceptibility to APP protein] (PMID 15134381)
- Resveratrol inhibits the reaction [Palmitic Acid results in decreased expression of ARG1 mRNA] (PMID 25108154)
- [Resveratrol co-treated with Streptozocin] results in increased expression of ARHGAP9 mRNA (PMID 25905778)
- Resveratrol inhibits the reaction [[bisphenol A co-treated with Dietary Fats] results in increased expression of ARNT mRNA] (PMID 31489946)
- [Resveratrol co-treated with Streptozocin] results in increased expression of ASNS mRNA (PMID 25905778)
- Resveratrol inhibits the reaction [Streptozocin results in increased expression of ATF2 protein] (PMID 26499206)
- ATF3 protein affects the reaction [Resveratrol results in increased expression of KL mRNA] (PMID 24911970)
- ATF3 protein affects the susceptibility to Resveratrol (PMID 24911970)
- Resveratrol affects the localization of and results in increased expression of ATF3 protein (PMID 24911970)
- Resveratrol promotes the reaction [ATF3 protein binds to JUN protein] (PMID 24911970)
- Resveratrol promotes the reaction [ATF3 protein binds to KL promoter] (PMID 24911970)
- Resveratrol inhibits the reaction [Dietary Fats results in increased expression of ATF4 protein] (PMID 26055348)
- Resveratrol inhibits the reaction [Oxidopamine results in increased expression of ATF4 protein] (PMID 34302886)
- 2-(4-morpholinyl)-8-phenyl-4H-1-benzopyran-4-one inhibits the reaction [Resveratrol inhibits the reaction [Cadmium Chloride results in increased expression of ATF6 protein]] (PMID 31433112)
- 6-chloro-2,3,4,9-tetrahydro-1H-carbazole-1-carboxamide inhibits the reaction [Resveratrol inhibits the reaction [Cadmium Chloride results in increased expression of ATF6 protein]] (PMID 31433112)
- dorsomorphin inhibits the reaction [Resveratrol inhibits the reaction [Cadmium Chloride results in increased expression of ATF6 protein]] (PMID 31433112)
- Resveratrol inhibits the reaction [Cadmium Chloride results in increased expression of ATF6 mRNA] (PMID 31433112)
- Resveratrol inhibits the reaction [Cadmium Chloride results in increased expression of ATF6 protein] (PMID 31433112)
- [Resveratrol co-treated with Streptozocin] results in increased expression of B3GALNT1 mRNA (PMID 25905778)
- 2-(4-morpholinyl)-8-phenyl-4H-1-benzopyran-4-one inhibits the reaction [Resveratrol inhibits the reaction [Cadmium Chloride results in increased expression of BAX protein]] (PMID 31433112)
- 6-chloro-2,3,4,9-tetrahydro-1H-carbazole-1-carboxamide inhibits the reaction [Resveratrol inhibits the reaction [Cadmium Chloride results in increased expression of BAX protein]] (PMID 31433112)
- Chloroquine inhibits the reaction [Resveratrol inhibits the reaction [Glucose results in increased expression of BAX protein]] (PMID 28713934)
- dorsomorphin inhibits the reaction [Resveratrol inhibits the reaction [Cadmium Chloride results in increased expression of BAX protein]] (PMID 31433112)
- dorsomorphin inhibits the reaction [Resveratrol inhibits the reaction [Glucose results in increased expression of BAX protein]] (PMID 26054749)
- [Resveratrol co-treated with Propofol] results in decreased expression of BAX (PMID 23353162)
- [Resveratrol co-treated with Testosterone] results in increased expression of BAX protein (PMID 25714330)
- Resveratrol inhibits the reaction [1-Methyl-4-phenylpyridinium results in increased expression of BAX mRNA] (PMID 19466539)
- Resveratrol inhibits the reaction [acetamiprid results in increased expression of BAX mRNA] (PMID 39067744)
- Resveratrol inhibits the reaction [Cadmium Chloride results in increased expression of BAX mRNA] (PMID 24492640)
- Resveratrol inhibits the reaction [Cadmium Chloride results in increased expression of BAX protein] (PMID 31433112)
- Resveratrol inhibits the reaction [chromium hexavalent ion results in increased expression of BAX protein] (PMID 35024197)
- Resveratrol inhibits the reaction [Cisplatin results in increased expression of BAX protein] (PMID 33587916)
- Resveratrol inhibits the reaction [Glucose results in increased expression of BAX protein] (PMID 26054749, 28713934)
- Resveratrol inhibits the reaction [MIR136 promotes the reaction [Paraquat results in increased expression of BAX protein]] (PMID 35236239)
- Resveratrol inhibits the reaction [Monocrotophos results in increased expression of BAX mRNA] (PMID 23833438)
- Resveratrol inhibits the reaction [Monocrotophos results in increased expression of BAX protein] (PMID 23833438)
